Epidermal Growth Factor Receptor Family and intracellular pathway (adapted from http://nature.com )
Second generation tyrosine kinase inhibitors for the treatment of metastatic non-small-cell lung cancer. Irene Stasi, et al. Transl Respir Med. 2014;2:2. PMC4215821, F2
